# ATP6AP2
Organism: Homo sapiens
Protein name: Renin receptor

Ligands in cell-cell communication lists:
1. REN (Renin): listed by Baccin 2019 (via LIANA), CellPhoneDB v5, CellTalkDB, Cellinker (via LIANA), ConnectomeDB2025, EMBRACE (via LIANA), HPMR (via LIANA), LIANA consensus, LRdb, NicheNet v1, NicheNet v2, OmniPath ligrecextra, Ramilowski 2015, connectomeDB2020, iTALK; ligand-receptor; secreted ligand; literature supported; stimulation; PMID 12045255
2. WNT3A (Protein Wnt-3a): listed by CellTalkDB, EMBRACE (via LIANA), LIANA consensus, LRdb, OmniPath ligrecextra, Ramilowski 2015, iTALK; putative; PMID 32196115
3. AGT (Angiotensinogen): listed by NicheNet v1; predicted